Candidate Homo sapiens genes, from OCR of the figure and alias matching: CDK1, CDK4, ACLY, CDK2

Caption: PPARβ up-regulates Akt- and E2fs, which control glycolysis, fatty acid homeostasis as well as cell proliferation in regenerating livers. In terms of metabolism, E2fs gene regulation facilitates glucose-stimulated insulin secretion and the breakdown of glucose through glycolysis. E2fs regulate lipid homeostasis through modulating PPARγ expression. Akt activates the key enzymes involved in fatty acid synthesis. Moreover, Acly enhances cholesterogenesis and lipogenesis that may lead to fat accumulation in regenerating liver where it is used to stimulate cell proliferation. The produced fatty acid activates PPARγ, which might regulate E2fs through a feedback loop. Consequently, these metabolic activities generate energy and intermediates for cell proliferation. In addition to their roles in cell metabolism, Akt also regulates cell cycle through Cyclin D/Cdk4 complex while E2fs modulate cell cycle regulation, DNA replication and repair, as well as checkpoint control.
Paper: PPARβ Regulates Liver Regeneration by Modulating Akt and E2f Signaling. Hui-Xin Liu, et al. PLoS One. 2013;8(6):e65644. PMC3688817, F8
Pathway figure: PPARB Regulates Liver Regeneration by Modulating Akt and E2f Signaling
